Organism: Jannaschia sp. (strain CCS1)

Sub-pathway: protein N(6)-(lipoyl)lysine from octanoyl-[acyl-carrier-protein]
Step 1 of 2: Octanoyltransferase, gene lipB (Jann_1252), UniProt Q28SZ3, EC 2.3.1.181
  octanoyl-[ACP] + L-lysyl-[protein] = N(6)-octanoyl-L-lysyl-[protein] + holo-[ACP] + H(+) [RHEA:17665]
  Location: Cytoplasm
  Evidence for the pathway: by sequence model

Pathway: protein lipoylation via endogenous pathway (protein modification) in Jannaschia sp. (strain CCS1).
